Equation: GDP-alpha-D-mannose = GDP-4-dehydro-alpha-D-rhamnose + H2O
Left side:
- GDP-alpha-D-mannose [GDP-α-D-mannose(2−)]: CHEBI:57527; formula C16H23N5O16P2, charge -2; SMILES Nc1nc2c(ncn2[C@@H]2O[C@H](COP(=O)([O-])OP(=O)([O-])O[C@H]3O[C@H](CO)[C@@H](O)[C@H](O)[C@@H]3O)[C@@H](O)[C@H]2O)c(=O)[nH]1
Right side:
- GDP-4-dehydro-alpha-D-rhamnose [GDP-4-dehydro-6-deoxy-α-D-mannose(2−)]: CHEBI:57964; formula C16H21N5O15P2, charge -2; SMILES C[C@H]1O[C@H](OP(=O)([O-])OP(=O)([O-])OC[C@H]2O[C@@H](n3cnc4c(=O)[nH]c(N)nc43)[C@H](O)[C@@H]2O)[C@@H](O)[C@@H](O)C1=O
- H2O [water]: CHEBI:15377; formula H2O, charge 0; SMILES O
Reaction SMILES (left to right): NC1=NC2=C(N=CN2[C@@H]2O[C@H](COP(=O)([O-])OP(=O)([O-])O[C@H]3O[C@H](CO)[C@@H](O)[C@H](O)[C@@H]3O)[C@@H](O)[C@H]2O)C(=O)N1>>C[C@H]1O[C@H](OP(=O)([O-])OP(=O)([O-])OC[C@H]2O[C@@H](N3C=NC4=C3N=C(N)NC4=O)[C@H](O)[C@@H]2O)[C@@H](O)[C@@H](O)C1=O.[H]O[H]
Status: approved, chemically balanced.

Enzymes curated in Swiss-Prot (22 proteins, 20 organisms):
- Aggregatibacter actinomycetemcomitans (Actinobacillus actinomycetemcomitans) (Haemophilus actinomycetemcomitans): gmd (Q9JRN5; experimental; PMID:12444986)
- Arabidopsis thaliana (Mouse-ear cress): MUR1 (P93031; experimental; PMID:9050909); GMD1 (Q9SNY3; experimental; PMID:12805618)
- Caenorhabditis elegans: gmd-2 (O45583; experimental; PMID:16650000); bre-1 (Q18801; experimental; PMID:16650000)
- Escherichia coli (strain K12): gmd (P0AC88; experimental; PMID:9257704)
- Homo sapiens (Human): GMDS (O60547; physiological direction left-to-right; experimental; PMID:9525924)
- Pseudomonas aeruginosa (strain ATCC 15692 / DSM 22644 / CIP 104116 / JCM 14847 / LMG 12228 / 1C / PRS 101 / PAO1): gmd (Q51366; experimental; PMID:14739333)
- Caenorhabditis briggsae: bre-1 (A8Y0L5)
- Cricetulus griseus (Chinese hamster) (Cricetulus barabensis griseus): GMDS (Q8K3X3; physiological direction left-to-right; by similarity)
- Dictyostelium discoideum (Social amoeba): gmd (Q1ZXF7; physiological direction left-to-right; curator inference; PMID:19614564)
- Drosophila melanogaster (Fruit fly): Gmd (Q9VMW9; physiological direction left-to-right; curator inference; PMID:16650000)
- Escherichia coli O157:H7: gmd (P0AC90; by sequence model)
- Escherichia coli O6:H1 (strain CFT073 / ATCC 700928 / UPEC): gmd (P0AC89; by sequence model)
- Mus musculus (Mouse): Gmds (Q8K0C9; physiological direction left-to-right; by similarity)
- Shigella flexneri: gmd (P0AC91; by sequence model)
- Sinorhizobium fredii (strain HH103): gmd (O85713; by sequence model)
- Sinorhizobium fredii (strain NBRC 101917 / NGR234): gmd (P55354; by sequence model)
- Sordaria araneosa (Pleurage araneosa): sdnI (A0A1B4XBH2; by similarity)
- Vibrio cholerae: gmd (Q56598; by sequence model)
- Vibrio cholerae serotype O1 (strain ATCC 39315 / El Tor Inaba N16961): gmd (Q06952; by sequence model)
- Yersinia enterocolitica serotype O:8 / biotype 1B (strain NCTC 13174 / 8081): gmd (Q56872; by sequence model)

Literature: PMID:9525924, PMID:5047712, PMID:12501186, PMID:11096116, PMID:14299611, PMID:4869560

Enzyme classification: EC 4.2.1.47, GDP-mannose 4,6-dehydratase
Gene Ontology function: GO:0008446 GDP-mannose 4,6-dehydratase activity
Cross-references: EcoCyc GDPMANDEHYDRA-RXN; MetaCyc GDPMANDEHYDRA-RXN; Reactome R-HSA-6787632.3; KEGG R00888
Rhea entry RHEA:23820.
